2-hydroxyphenazine biosynthesis (MetaCyc pathway; reactions matched in BKMS-react)

1. phenazine-1-carboxylate + dioxygen + NADPH + H+ = 2-hydroxyphenazine-1-carboxylate + H2O + NADP+
   enzyme: no enzyme assigned
   note: natural substrates
   ids: MetaCyc RXN-9065
2. phenazine-1-carboxylate + dioxygen + NADH + H+ = 2-hydroxyphenazine-1-carboxylate + H2O + NAD+
   enzyme: no enzyme assigned
   note: natural substrates
   ids: MetaCyc RXN-9065_WOP
3. H+ + 2-hydroxyphenazine-1-carboxylate = 2-hydroxyphenazine + CO2
   enzyme: no enzyme assigned
   note: natural substrates
   ids: MetaCyc RXN-9066
Gene names in square brackets are Swiss-Prot proteins with that EC number.